Metabolism of other sugars in Saccharomyces cerevisiae S288C
Subsystem of OptFlux repository model iIN800, a genome-scale metabolic model of Saccharomyces cerevisiae S288C. It holds 4 reactions and 3 genes.

1. Mannitol-1-phosphate 5-dehydrogenase (U45_), EC 1.1.1.17
   NAD(+)_C21H27N7O14P2 + D-mannitol 1-phosphate_C6H15O9P <-> beta-D-fructofuranose 6-phosphate_C6H13O9P + NADH_C21H29N7O14P2  (cytosol)

2. Xylulose kinase (XKS1), EC 2.7.1.17
   D-xylulose_C5H10O5 + ATP_C10H16N5O13P3 -> ADP_C10H15N5O10P2 + D-xylulose 5-phosphate_C5H11O8P  (cytosol)
   Genes: XKS1

3. Sorbitol dehydrogenase 1 (SOR1), EC 1.1.1.14
   D-sorbitol_C6H14O6 + NAD(+)_C21H27N7O14P2 -> NADH_C21H29N7O14P2 + D-fructose_C6H12O6  (cytosol)
   Genes: SOR1

4. Invertase 2 (SUC2), EC 3.2.1.26
   sucrose_C12H22O11 -> D-fructose_C6H12O6 + alpha-D-glucose_C6H12O6  (extracellular)
   Genes: SUC2